MNXR190742: DMNONCRNCPT2

Reaction: 4,8-dimethylnonanoyl-CoA (MNXM1104447) + (R)-carnitine (MNXM1105737) = CoA (MNXM727276) + O-4,8-dimethylnonanoyl-(R)-carnitine (MNXM8138)
Mass and charge balanced.
Compounds:
- 4,8-dimethylnonanoyl-CoA (MNXM1104447; chebi:77061), C32H52N7O17P3S, charge -4, SMILES CC(C)CCCC(C)CCC(=O)SCCNC(=O)CCNC(=O)[C@H](O)C(C)(C)COP(=O)([O-])OP(=O)([O-])OC[C@H]1O[C@@H](N2C=NC3=C2N=CN=C3N)[C@H](O)[C@@H]1OP(=O)([O-])[O-]
- (R)-carnitine (MNXM1105737; chebi:16347), C7H15NO3, charge 0, SMILES C[N+](C)(C)C[C@H](O)CC(=O)[O-]
- CoA (MNXM727276; chebi:57287), C21H32N7O16P3S, charge -4, SMILES CC(C)(COP(=O)([O-])OP(=O)([O-])OC[C@H]1O[C@@H](N2C=NC3=C2N=CN=C3N)[C@H](O)[C@@H]1OP(=O)([O-])[O-])[C@@H](O)C(=O)NCCC(=O)NCCS
- O-4,8-dimethylnonanoyl-(R)-carnitine (MNXM8138; chebi:84654), C18H35NO4, charge 0, SMILES CC(C)CCCC(C)CCC(=O)O[C@H](CC(=O)[O-])C[N+](C)(C)C

The same reaction in each source database:
- BiGG C110CPT2m (DMNONCRNCPT2): L-Carnitine + 4,8 dimethylnonanoyl-CoA = Coenzyme A + 4,8 dimethylnonanoyl carnitine
- BiGG CSNAT2x (Carnitine dimethyl nonanoyl transferase, revsible, peroxisomal): Coenzyme A + 4,8 dimethylnonanoyl carnitine = L-Carnitine + 4,8 dimethylnonanoyl-CoA
- BiGG DMNONCOACRNCPT1: Coenzyme A + 4,8 dimethylnonanoyl carnitine = L-Carnitine + 4,8 dimethylnonanoyl-CoA
- Rhea 44860: 4,8-dimethylnonanoyl-CoA + (R)-carnitine = O-4,8-dimethylnonanoyl-(R)-carnitine + CoA
